# AT5G20840, phosphoinositide phosphatase family protein (Arabidopsis thaliana)

Lipid-related gene in the LIPID MAPS Proteome Database (LMP010840). Gene ID 832207. UniProt Q7XZU1.

Synonyms: F22D1.10; F22D1_10
Alternate names: phosphoinositide phosphatase family protein
EC Number: 3.1.3.-